MNXR154594: Apolipoprotein N acyltransferase phosphatidylethanolamine periplasm

Reaction: Lipoprotein acylated C180 (MNXM1093311) + 2-octadecanoyl-sn-glycero-3-phosphoethanolamine zwitterion (MNXM34811) = 1,2-distearoylphosphatidylethanolamine (MNXM733922) + apolipoprotein
Not balanced or not checked.
Compounds:
- Lipoprotein acylated C180 (MNXM1093311; biggM:lpp180)
- 2-octadecanoyl-sn-glycero-3-phosphoethanolamine zwitterion (MNXM34811; chebi:133144), C23H48NO7P, charge 0, SMILES CCCCCCCCCCCCCCCCCC(=O)O[C@H](CO)COP(=O)([O-])OCC[NH3+]
- 1,2-distearoylphosphatidylethanolamine (MNXM733922; chebi:47764), C41H82NO8P, charge 0, SMILES CCCCCCCCCCCCCCCCCC(=O)OCC(COP(=O)(O)OCCN)OC(=O)CCCCCCCCCCCCCCCCC
- apolipoprotein (named as in the source reaction)

The same reaction in each source database:
- BiGG ALPATE180pp (Apolipoprotein N acyltransferase phosphatidylethanolamine periplasm): 2-Acyl-sn-glycero-3-phosphoethanolamine (n-C18:0) + Lipoprotein acylated  C180 = Applipoprotein + Phosphatidylethanolamine (dioctadecanoyl, n-C18:0)
